# Plch1, phospholipase C, eta 1 (Mus musculus)

Lipid-related gene in the LIPID MAPS Proteome Database (LMP006588). Gene ID 269437. UniProt Q4KWH5.

Synonyms: BC042549; PLCeta1; Plcl3
Map Location: 3 E1 3
EC Number: 3.1.4.11
Catalytic Activity: 1-phosphatidyl-1D-myo-inositol 4,5- bisphosphate + H(2)O = 1D-myo-inositol 1,4,5-trisphosphate + diacylglycerol.
Cofactor: Name=Ca(2+); Xref=ChEBI:CHEBI:29108;
Function: The production of the second messenger molecules diacylglycerol (DAG) and inositol 1,4,5-trisphosphate (IP3) is mediated by calcium-activated phosphatidylinositol-specific phospholipase C enzymes. {ECO:0000269 PubMed:15702972}.
Similarity: Contains 1 C2 domain. {ECO:0000255 PROSITE- ProRule:PRU00041}.
Similarity: Contains 1 PH domain. {ECO:0000255 PROSITE- ProRule:PRU00145}.
Similarity: Contains 1 PI-PLC X-box domain. {ECO:0000255 PROSITE- ProRule:PRU00270}.
Similarity: Contains 1 PI-PLC Y-box domain. {ECO:0000255 PROSITE- ProRule:PRU00271}.
Similarity: Contains 2 EF-hand domains. {ECO:0000255 PROSITE- ProRule:PRU00448}.
Subcellular Location: Cytoplasm. Membrane {ECO:0000250}.
Tissue Specificity: Expressed in brain and to a lower extent in lung. In brain, it is found in cerebrum, cerebellum and spinal cord. {ECO:0000269 PubMed:15702972}.
BioCyc pathways: D-myo-inositol (1,4,5)-trisphosphate biosynthesis; metabolism
Reactome pathways: Inositol phosphate metabolism; Synthesis of IP3 and IP4 in the cytosol
GO function: calcium-dependent phospholipase C activity (ISA); calcium ion binding (IEA); phosphatidylinositol phospholipase C activity (IEA); signal transducer activity (IEA)
GO process: lipid catabolic process (IEA); phosphatidylinositol-mediated signaling (ISA)
GO component: cytoplasm (ISA); cytosol (IDA); membrane (IDA)
Domains: 1-phosphatidylinositol 4,5-bisphosphate phosphodiesterase eta-1; C2 domain; EF-Hand 1, calcium-binding site; EF-hand domain; EF-hand domain pair; PLC-like phosphodiesterase, TIM beta/alpha-barrel domain; Phosphoinositide phospholipase C family; Phospholipase C, phosphatidylinositol-specific , X domain; Phospholipase C, phosphatidylinositol-specific, Y domain; Phospholipase C, phosphoinositol-specific, EF-hand-like; Pleckstrin homology domain; Pleckstrin homology-like domain